A-kinase anchor protein 9 (gene AKAP9, UniProt Q99996, HMDBP01637, locus 7q21-q22); also called A-kinase anchor protein 350 kDa, A-kinase anchor protein 450 kDa, AKAP 120-like protein, AKAP 350, AKAP 450, AKAP-9, CG-NAP, Centrosome- and Golgi-localized PKN-associated protein, PRKA9, Protein hyperion, Protein kinase A-anchoring protein 9, Protein yotiao, hgAKAP 350

Organism: Homo sapiens
Type: enzyme
Location: Cytoplasm; Cytoplasm; Golgi apparatus; cytoskeleton; centrosome
General function: Cell cycle control, cell division, chromosome partitioning
Specific function: Binds to type II regulatory subunits of protein kinase A. Scaffolding protein that assembles several protein kinases and phosphatases on the centrosome and Golgi apparatus. May be required to maintain the integrity of the Golgi apparatus. Isoform 4 is associated with the N-methyl-D-aspartate receptor and is specifically found in the neuromuscular junction (NMJ) as well as in neuronal synapses, suggesting a role in the organization of postsynaptic specializations
Domains: PACT_coil_coil (PF10495)

Associated metabolites
N-Methyl-D-aspartic acid

References
PMID 19690332, PMID 17525332, PMID 16959974, PMID 12690205, PMID 12853948, PMID 9872452, PMID 9482789, PMID 10202149, PMID 10358086, PMID 9915845, PMID 12163479, PMID 15047863, PMID 18093912